Possible Homo sapiens genes, matched automatically to the figure's text: TLR1, TLR2, TLR3, TLR4, TLR5, TLR6, TLR7, TLR8, TLR9, TLR10, CD40, ARHGEF7, ASCC1, H3P40, REL, RELA, SYT1, GORASP1, WNK1, IKBKG, CHUK, IKBKB, IKBKE, TBK1, SMAD1, SMAD4, SMAD5, SMAD6, SMAD7, SMAD9, SMAD2, SMAD3, MMP2, IL6, TNF, IL2

Caption: Salvia miltiorrhiza Bunge and its active metabolites regulate NF-κB signaling pathway to prevent MF
Paper: Salvia miltiorrhiza Bunge root in the treatment of myocardial fibrosis: research progress and challenges. Qianrong Li, et al. Front Pharmacol. 2025;16(NA). PMC11994599, F8
Pathway figure: Salvia miltiorrhiza Bunge root in the treatment of myocardial fibrosis: research progress and challenges
